Aceruloplasminemia
KEGG disease H02206
Also called: Ceruloplasmin deficiency
Category: Nervous system disease

Aceruloplasminemia (ACP) is an autosomal recessive disorder associated with severe iron deposition in visceral organ and brain tissues. The clinical symptoms are progressive dementia, extrapyramidal disorders, cerebellar ataxia, and diabetes mellitus. The symptoms appear when patients are between 30 and 50 years old. Patients have serum ceruloplasmin deficiencies and increased serum ferritin concentrations. The genetic defects in the ceruloplasmin gene has been identified in the patients.

## Genes
CP (ceruloplasmin)

## Pathways
Ferroptosis (hsa04216)
Porphyrin metabolism (hsa00860)

## Networks
Ferroptosis (nt06525)

## Parent group
Neurodegeneration with brain iron accumulation

## Classification
Human diseases in ICD-11 classification > 03 Diseases of the blood or blood-forming organs > Anaemias or other erythrocyte disorders > Nutritional or metabolic anaemias > 3A00  Iron deficiency anaemia
Pathway-based classification of diseases > Cellular process > nt06525  Ferroptosis

## Cross-references
ICD-11: 3A00.Y
MeSH: C536004
OMIM: 604290

## References
Harris ZL et al. Aceruloplasminemia: molecular characterization of this disorder of iron metabolism. Proc Natl Acad Sci U S A 92:2539-43 (1995) PMID:7708681
Morita H et al. Hereditary ceruloplasmin deficiency with hemosiderosis: a clinicopathological study of a Japanese family. Ann Neurol 37:646-56 (1995) PMID:7755360 [CP]
